Reaction: reduced [NADPH--hemoprotein reductase] + (S)-1-hydroxy-N-methylcanadine + O2 = oxidized [NADPH--hemoprotein reductase] + (13S,14R)-1,13-Dihydroxy-cis-N-methylcanadine + H2O
Not balanced or not checked.
Compounds:
- reduced [NADPH--hemoprotein reductase] (MNXM1090405; rheaG:11964)
- (S)-1-hydroxy-N-methylcanadine (MNXM1372180; chebi:141633), C21H24NO5, charge 1, SMILES COC1=CC=C2C[C@H]3C4=C(O)C5=C(C=C4CC[N+]3(C)CC2=C1OC)OCO5
- O2 (MNXM735438; chebi:15379), O2, charge 0, SMILES O=O
- oxidized [NADPH--hemoprotein reductase] (MNXM1090406; rheaG:11965)
- (13S,14R)-1,13-Dihydroxy-cis-N-methylcanadine (MNXM746515; keggC:C21587), C21H24NO6, charge 1, SMILES COC1=CC=C2C(=C1OC)C[N@+]1(C)CCC3=C(C(O)=C4OCOC4=C3)[C@@H]1[C@H]2O
- H2O (WATER; mnx:WATER), H2O, charge 0, SMILES [H]O[H]

The same reaction in each source database:
- Rhea: (S)-1-hydroxy-N-methylcanadine + reduced [NADPH--hemoprotein reductase] + O2 = (13S,14R)-1,13-dihydroxy-N-methylcanadine + oxidized [NADPH--hemoprotein reductase] + H2O + H(+)

Names: (S)-1-hydroxy-N-methylcanadine 13-hydroxylase
EC numbers: 1.14.14.163 ((S)-1-hydroxy-N-methylcanadine 13-hydroxylase)
Source identifiers: Rhea 57380
MetaNetX MNXR170914
